Candidate Homo sapiens genes, from OCR of the figure and alias matching: WEE1, MYT1, CDK1

Caption: Two kinases are required to promote mitotic entry. Cyclin B-Cdk1 and Gwl are both required for mitotic entry. Cyclin B-Cdk1 is activated at G2-M by dephosphorylation of the inhibitory residues of Cdk1 threonine 14 and tyrosine 15 by the dual phosphatase Cdc25. Once activated, cyclin B-Cdk1 promotes phosphorylation of mitotic substrates. In contrast, Gwl activation at mitotic entry promotes the inhibition of PP2A-B55, the phosphatase responsible for mitotic substrate dephosphorylation. Dotted lines represent inactive pathways during mitosis. Dotted red lines symbolize indirect regulation.
Paper: Deciphering the New Role of the Greatwall/PP2A Pathway in Cell Cycle Control. Thierry Lorca, et al. Genes Cancer. 2012 Nov;3(11-12):712-720. PMC3636756, F1
Pathway figure: Two kinases are required to promote mitotic entry
